1-O-Vanilloyl-beta-D-glucose
KEGG compound C20470

Properties:
Formula: C14H18O9
Exact mass: 330.0951
Mol weight: 330.29

Reactions:
1-O-Vanilloyl-beta-D-glucose + Cyanidin 3-O-glucoside <=> Vanillate + Cyanidin 3,7-di-O-beta-D-glucoside (R10259, EC 2.4.1.300)
1-O-Vanilloyl-beta-D-glucose + Pelargonidin 3-O-glucoside <=> Vanillate + Pelargonidin 3,7-di-O-beta-D-glucoside (R10296, EC 2.4.1.300)
1-O-Vanilloyl-beta-D-glucose + Delphinidin 3-O-glucoside <=> Vanillate + Delphinidin 3,7-di-O-beta-D-glucoside (R10297, EC 2.4.1.300)

Cross-references:
PubChem: 163312207
